Organism: Escherichia coli K-12 MG1655
EC: 3.6.5.-
General function: response to heat
Specific function: Probably interacts with the ribosomes in a GTP dependent manner. GTPase that mediates interactions between enteropathogenic E.coli (EPEC) and epithelial cells.

## Gene Ontology
Function: GTP binding; GTPase activity; response to cold; response to heat

Protein: GTP-binding protein TypA/BipA (typA, E2348C_4177, UniProt P32132)